MNXR133300: kanamycin kinase

Reaction: neamine (MNXM12436) + adenosine 5'-[gamma-thio]triphosphate (MNXM735488) = Neamine 3'-(gamma-S)phosphate (MNXM168667) + ADP (MNXM40333)
Not balanced or not checked.
EC numbers: 2.7.1.95 (kanamycin kinase)

The same reaction in each source database:
- SABIO-RK 7227: Neamine + Adenosine 5-O-(3-thiotriphosphate) = ADP + Neamine 3'-(gamma-S)phosphate
